Organism: Pseudomonas aeruginosa (strain UCBPP-PA14)

Member: Phosphomethylpyrimidine synthase, gene thiC (PA14_65740), UniProt Q02F45, EC 4.1.99.17
  5-amino-1-(5-phospho-beta-D-ribosyl)imidazole + S-adenosyl-L-methionine = 4-amino-2-methyl-5-(phosphooxymethyl)pyrimidine + CO + 5'-deoxyadenosine + formate + L-methionine + 3 H(+) [RHEA:24840]
  Cofactors: [4Fe-4S] cluster
  Function: Catalyzes the synthesis of the hydroxymethylpyrimidine phosphate (HMP-P) moiety of thiamine from aminoimidazole ribotide (AIR) in a radical S-adenosyl-L-methionine (SAM)-dependent reaction.
  Evidence for the pathway: by sequence model
Member: Thiazole synthase, gene thiG (PA14_04980), UniProt Q02U32, EC 2.8.1.10
  [ThiS sulfur-carrier protein]-C-terminal-Gly-aminoethanethioate + 2-iminoacetate + 1-deoxy-D-xylulose 5-phosphate = [ThiS sulfur-carrier protein]-C-terminal Gly-Gly + 2-[(2R,5Z)-2-carboxy-4-methylthiazol-5(2H)-ylidene]ethyl phosphate + 2 H2O + H(+) [RHEA:26297]
  Location: Cytoplasm
  Evidence for the pathway: by sequence model
Member: tRNA sulfurtransferase, gene thiI (PA14_67580), UniProt Q02EP8, EC 2.8.1.4
  [ThiI sulfur-carrier protein]-S-sulfanyl-L-cysteine + a uridine in tRNA + 2 reduced [2Fe-2S]-[ferredoxin] + ATP + H(+) = [ThiI sulfur-carrier protein]-L-cysteine + a 4-thiouridine in tRNA + 2 oxidized [2Fe-2S]-[ferredoxin] + AMP + diphosphate [RHEA:24176]
  [ThiS sulfur-carrier protein]-C-terminal Gly-Gly-AMP + S-sulfanyl-L-cysteinyl-[cysteine desulfurase] + AH2 = [ThiS sulfur-carrier protein]-C-terminal-Gly-aminoethanethioate + L-cysteinyl-[cysteine desulfurase] + A + AMP + 2 H(+) [RHEA:43340]
  Location: Cytoplasm
  Evidence for the pathway: by sequence model

Sub-pathway: thiamine phosphate from 4-amino-2-methyl-5-diphosphomethylpyrimidine and 4-methyl-5-(2-phosphoethyl)-thiazole
Step 1 of 1: Thiamine-phosphate synthase, gene thiE (PA14_12400), UniProt Q02SE4, EC 2.5.1.3
  2-[(2R,5Z)-2-carboxy-4-methylthiazol-5(2H)-ylidene]ethyl phosphate + 4-amino-2-methyl-5-(diphosphooxymethyl)pyrimidine + 2 H(+) = thiamine phosphate + CO2 + diphosphate [RHEA:47844]
  2-(2-carboxy-4-methylthiazol-5-yl)ethyl phosphate + 4-amino-2-methyl-5-(diphosphooxymethyl)pyrimidine + 2 H(+) = thiamine phosphate + CO2 + diphosphate [RHEA:47848]
  4-methyl-5-(2-phosphooxyethyl)-thiazole + 4-amino-2-methyl-5-(diphosphooxymethyl)pyrimidine + H(+) = thiamine phosphate + diphosphate [RHEA:22328]
  Cofactors: Mg(2+)
  Function: Condenses 4-methyl-5-(beta-hydroxyethyl)thiazole monophosphate (THZ-P) and 2-methyl-4-amino-5-hydroxymethyl pyrimidine pyrophosphate (HMP-PP) to form thiamine monophosphate (TMP).
  Evidence for the pathway: by sequence model

Pathway: thiamine diphosphate biosynthesis (cofactor biosynthesis) in Pseudomonas aeruginosa (strain UCBPP-PA14).
